Complex: GNB5-GPR158-RGS7 complex
Species: Homo sapiens
Database: CORUM
Description: Results suggest that GPR158 serves as a membrane anchor for the GNB5-RGS7 complex.
Functions: plasma membrane; G protein-coupled receptor signaling pathway
Cell line: HEK293T/17 cells
Purification: anti tag coimmunoprecipitation
Reference: PMID 22689652

Subunits (3):
- GNB5 (G protein subunit beta 5): Guanine nucleotide-binding protein subunit beta-5
- GPR158 (G protein-coupled receptor 158): Metabotropic glycine receptor
- RGS7 (regulator of G protein signaling 7): Regulator of G-protein signaling 7
